Canonical and noncanonical Wnt signaling pathways
Wnt/β-catenin Signalling Pathway in Uterine Leiomyoma: Role in Tumor Biology and Targeting Opportunities. Malak El Sabeh, et al. Mol Cell Biochem. ;476(9):3513-3536. PMC9235413, F1

In the absence of Wnt ligand, β-catenin binds to the destruction complex formed by APC, axin, CK1 and GSK3β, resulting in the phosphorylation of β-catenin, its ubiquitination and proteosomal degradation, thus inhibiting its entry to the nucleus. In the presence of Wnt ligand, its receptor gets activated, resulting in the phosphorylation of GSK3β. This inhibits the formation of the degradation complex, freeing the β-catenin to accumulate in the cytoplasm and translocate to the nucleus, where it associates with the TCF/LEF complex, altering gene transcription related to proliferation, differentiation and survival. Wnt can also alter other cellular processes, including cell adhesion, tissue polarity and tumorigenesis, through the non-canonical pathways shown here. The two most studied non-canonical pathways are the planar cell polarity (PCP) and Wnt/Ca2+ pathways. PCP pathway is activated with Wnt binding to FZD and co-receptors such as Ryk, ROR2, or NRH which recruits Dvl. This activates Rho family GTPases and or c-Jun-N-terminal kinase (JNK). In the Wnt/Ca2+pathway, the binding of Wnt receptor to FZD results in a temporary increase in the concentration of Ca2+ through the activation of phospholipase C (PLC) which results in the formation of inositol 1,4,5-triphosphate (IP3). IP3 increase results in the release of Ca2+ and the activation of calcium-calmodulin-dependent protein kinase II (CaMKII). Ca2+ and PLC pathway activate several regulatory proteins, including NFxB, CREB, and NFAT.Abbreviation: Wnt- Wingless-Type MMTV Integration Site Family; FZD- frizzled; LRP- low-density lipoprotein receptor-related protein; Dvl- disheveled; GSK3- glycogen synthase kinase 3; CK1- casein kinase 1; TCF/LEF- T-cell factor/lymphoid enhancer factor; RYK- Receptor Like Tyrosine Kinase; ROR- receptor tyrosine kinase-like orphan receptor; RAC- Rho family of GTPases; JNK- c-Jun N-terminal kinases; AP1- Activator protein 1; ATF2- Activating Transcription Factor 2; ROCK- Rho-associated protein kinase; RhoA- Ras homolog family member A; CaMKII- Calcium/calmodulin-dependent protein kinase type II alpha chain; PLC- Phospholipase C; PIP2- Phosphatidylinositol 4,5-bisphosphate; IP3- inositol 1,4,5-trisphosphate; NFAT- nuclear factor of activated T-cells; NF-κB- nuclear factor-κB, DAG- diacylglycerol; PKC- Protein kinase C; CDC42- Cell division control protein 42.

Possible Homo sapiens genes, matched automatically to the figure's text: GSK3B, CTNNB1, APC, JUN, ATF2, LRP6, LRP5, RHO, RYK, ROR2, CDC42
Possible Mus musculus genes, matched automatically to the figure's text: Ctnnb1, Apc, pcp, Jun, Atf2, Lrp6, Lrp5, Rho, Ryk, Ror2, Cdc42
